MIR19B2 (microRNA 19b-2)
Signalling relations curated in SPIKE. Organism: Homo sapiens.

- Member of: mir-19 (family)